FKBP4
Organism: Homo sapiens
Identifier: Q02790
Protein name: Peptidyl-prolyl cis-trans isomerase FKBP4

Regulation collected from pathway and interaction resources:
- PTPN2 (Tyrosine-protein phosphatase non-receptor type 2) inhibits FKBP4 [DEPOD, HPRD, SIGNOR; PMID 12552015, 15509512]
- ACVR1 (Activin receptor type-1) acts on FKBP4 [HPRD, PhosphoPoint; PMID 15761153]
- ATM (Serine-protein kinase ATM) acts on FKBP4 [SPIKE; PMID 17525332]
- CSNK2A1 (Casein kinase II subunit alpha) inhibits FKBP4 [HPRD, PhosphoSite, SIGNOR, iPTMnet; PMID 9405642]
- SRMS (Tyrosine-protein kinase Srms) inhibits FKBP4 [SIGNOR; PMID 34077419]
- AR (Androgen receptor) induces transcription of FKBP4 [ExTRI, TRRUST, DoRothEA confidence D; PMID 21730179, 23192983]
- HSF1 (Heat shock factor protein 1) induces transcription of FKBP4 [TRRUST, DoRothEA confidence D; PMID 20692357]
- Small molecules without a cited paper, each acts on FKBP4: 5284616 [CancerDrugsDB]
- Phosphorylation at Thr143 by CSNK2A1 [HPRD, KEA, SIGNOR; PMID 9405642]
- Binding partners, no direction known: FKBP1A [HPRD, SPIKE; PMID 11164950, 16189514]; GABARAP [SPIKE; PMID 20562859]; GLMN [HINT, HPRD, HuRI, IntAct, Lit-BM-17; PMID 10051602, 11164950, 31490997, 33961781, 8955134, 32296183, 12604780, 25036637]; HSP90AA1 [BioGRID, HINT, IntAct; PMID 22678819, 10642522, 20188096, 21170051, 21360678, 22504172, 33961781, 37945740]; HSP90AB1 [DIP, HINT, IntAct; PMID 21170051, 21730179, 15159550]; IRF4 [HPRD, InnateDB, SPIKE; PMID 10714679, 16189514]; MAPT [DIP, IntAct; PMID 20133804]; NR3C1 [BioGRID, HINT, HPRD, SPIKE; PMID 8341706, 25132599, 37945740, 16189514]; PHYH [HPRD, Lit-BM-17, SPIKE; PMID 10051602, 16189514]; SH3GLB2 [SPIKE; PMID 20562859]

Intercellular roles and location: extracellular, intracellular
NetPath pathways: Androgen receptor (AR)